MNXR96388: Carnitine O-palmitoyltransferase

Reaction: (2E)-hexadecenoyl-CoA (MNXM1104633) + (R)-carnitine (MNXM1105737) = CoA (MNXM727276) + (2E)-hexadecenoylcarnitine (MNXM9167)
Mass and charge balanced.
Compounds:
- (2E)-hexadecenoyl-CoA (MNXM1104633; chebi:61526), C37H60N7O17P3S, charge -4, SMILES CCCCCCCCCCCCC/C=C/C(=O)SCCNC(=O)CCNC(=O)[C@H](O)C(C)(C)COP(=O)([O-])OP(=O)([O-])OC[C@H]1O[C@@H](N2C=NC3=C2N=CN=C3N)[C@H](O)[C@@H]1OP(=O)([O-])[O-]
- (R)-carnitine (MNXM1105737; chebi:16347), C7H15NO3, charge 0, SMILES C[N+](C)(C)C[C@H](O)CC(=O)[O-]
- CoA (MNXM727276; chebi:57287), C21H32N7O16P3S, charge -4, SMILES CC(C)(COP(=O)([O-])OP(=O)([O-])OC[C@H]1O[C@@H](N2C=NC3=C2N=CN=C3N)[C@H](O)[C@@H]1OP(=O)([O-])[O-])[C@@H](O)C(=O)NCCC(=O)NCCS
- (2E)-hexadecenoylcarnitine (MNXM9167; chebi:86031), C23H43NO4, charge 0, SMILES CCCCCCCCCCCCC/C=C/C(=O)OC(CC(=O)[O-])C[N+](C)(C)C

The same reaction in each source database:
- BiGG C161CPT12 (Carnitine O-palmitoyltransferase): Coenzyme A + Trans-Hexadec-2-enoyl carnitine = L-Carnitine + Trans-Hexadec-2-enoyl-CoA
- BiGG C161CPT22 (C161 transport into the mitochondria): L-Carnitine + Trans-Hexadec-2-enoyl-CoA = Coenzyme A + Trans-Hexadec-2-enoyl carnitine
